A biochemical reaction

Equation:
N-Carbamoyl-D-amino acid + H2O <=> D-Amino acid + Ammonia + CO2

Compounds:
* H2O (C00001, H2O)
* CO2 (C00011, CO2)
* Ammonia (C00014, NH3)
* D-Amino acid (C00405, C2H4NO2R)
* N-Carbamoyl-D-amino acid (C05226)

Substrate-product pairs:
* D-Amino acid / N-Carbamoyl-D-amino acid (RC00064)

The reaction described above: N -carbamoyl-D-amino acid amidohydrolase
KEGG reaction R02190

Enzymes:
* N-carbamoyl-D-amino-acid hydrolase (EC 3.5.1.77)

Cross-references:
* RHEA: 11003
